Tcea1: innate immunity interactions
Curated in InnateDB. Organism: Mus musculus.

Tcea1 interacts with Stat2 (physical association; Stat2 dna). chromatin immunoprecipitation assay, monocyte, bone marrow, PMID 21343618